B cells memory
Organism: Homo sapiens
Source: PanglaoDB, cell type

Members (64):
ADAM28, AIM2, ALOX5, BACH2, BANK1, BLK, CCR6, CD180, CD19, CD1C, CD22, CD27, CD37, CD38, CD69, CD72, CD79A, CD79B, CD80, CD84, CD86, CR2, CXCR5, DENND5B, FCGR2B, FCRL2, FRK, GNG7, GPR18, GUSBP11, HHEX, HLA-DOB, IFNA10, IGHD, IGHM, IGKC, IL7, IRF8, LTB, LY86, MBL2, MS4A1, NMBR, NPIPB15, NT5E, P2RX5, PAX5, PNOC, PTPRC, PTPRCAP
RALGPS2, RASGRP2, SIK1, SIT1, SLC12A1, SP140, SPIB, STAP1, TMEM156, TNFRSF13B, TNFRSF17, TRAF4, VPREB3, ZBTB32